Relations between molecules in a Homo sapiens pathway from HumanCyc.
These relations were computed from reaction records, so a cited paper may support only one of the underlying steps.

- alpha-D-glucose 1,6-bisphosphate(4-) affects PGM3 [PMID 11004509].
- Each of GNPDA1, GNPDA2 catalyses a step that precedes the step catalysed by GNPNAT1; GPI [PMID 819039, 2241164, 7989588, 8530082, 9438414, 9714720 and 5 more].
- GNPNAT1 catalyses a step that precedes the step catalysed by PGM3 [PMID 11004509, 12174217, 18675810].
- GPI catalyses a step that precedes the step catalysed by GNPDA1, GNPDA2 [PMID 819039].
- PGM3 catalyses a step that precedes the step catalysed by UAP1 [PMID 8025165, 9603950, 11004509, 11707391, 12174217].
- UAP1 catalyses a step that precedes the step catalysed by GALE [PMID 8025165, 9603950, 15175331].
- ammonium is consumed under control of GNPDA1, GNPDA2.
- D-glucopyranose is consumed under control of GCK [PMID 8325892]; HK1 [PMID 1637300]; HK2 [PMID 2177945, 21177945]; HK3 [PMID 21072205]; HKDC1.
- Each of UTP(4-), N-acetyl-alpha-D-glucosamine 1-phosphate(2-) is consumed under control of UAP1 [PMID 8025165, 9603950, 11707391].
- acetyl-CoA(4-) is consumed under control of GNPNAT1 [PMID 18675810].
- N-acetyl-D-glucosamine 6-phosphate(2-) is consumed under control of PGM3 [PMID 11004509, 12174217].
- beta-D-fructofuranose 6-phosphate(2-) is consumed under control of GNPDA1, GNPDA2; GPI [PMID 819039, 7989588, 11371164, 13538944].
- UDP-N-acetyl-alpha-D-glucosamine(2-) is consumed under control of GALE [PMID 15175331].
- alpha-D-glucose 6-phosphate(2-) is consumed under control of GPI [PMID 819039].
- 2-ammonio-2-deoxy-D-glucopyranose 6-phosphate(1-) is consumed under control of GNPDA1, GNPDA2, GNPNAT1.
- ammonium is used to produce 2-ammonio-2-deoxy-D-glucopyranose 6-phosphate(1-).
- D-glucopyranose is used to produce D-glucopyranose 6-phosphate.
- UTP(4-) is used to produce UDP-N-acetyl-alpha-D-glucosamine(2-) [PMID 9603950, 11707391].
- acetyl-CoA(4-) is used to produce coenzyme A(4-) [PMID 34392, 676035, 1121274, 1127438, 1339386, 1358203 and 233 more]; N-acetyl-D-glucosamine 6-phosphate(2-) [PMID 18675810].
- N-acetyl-D-glucosamine 6-phosphate(2-) is used to produce N-acetyl-alpha-D-glucosamine 1-phosphate(2-) [PMID 12174217].
- beta-D-fructofuranose 6-phosphate(2-) is used to produce alpha-D-glucose 6-phosphate(2-) [PMID 7989588, 11371164, 13538944]; 2-ammonio-2-deoxy-D-glucopyranose 6-phosphate(1-).
- UDP-N-acetyl-alpha-D-glucosamine(2-) is used to produce UDP-N-acetyl-alpha-D-galactosamine(2-).
- N-acetyl-alpha-D-glucosamine 1-phosphate(2-) is used to produce UDP-N-acetyl-alpha-D-glucosamine(2-) [PMID 11707391].
- alpha-D-glucose 6-phosphate(2-) is used to produce beta-D-fructofuranose 6-phosphate(2-) [PMID 7989588, 11371164, 13538944].
- 2-ammonio-2-deoxy-D-glucopyranose 6-phosphate(1-) is used to produce N-acetyl-D-glucosamine 6-phosphate(2-), ammonium, beta-D-fructofuranose 6-phosphate(2-), coenzyme A(4-).
- GALE controls production of UDP-N-acetyl-alpha-D-galactosamine(2-) [PMID 15175331].
- GCK controls production of D-glucopyranose 6-phosphate [PMID 8325892].
- Each of GNPDA1, GNPDA2 controls production of ammonium [PMID 9438414, 9714720, 12616532, 12965206]; beta-D-fructofuranose 6-phosphate(2-) [PMID 9438414, 12616532, 12965206]; 2-ammonio-2-deoxy-D-glucopyranose 6-phosphate(1-).
- GNPNAT1 controls production of N-acetyl-D-glucosamine 6-phosphate(2-), coenzyme A(4-) [PMID 18675810].
- GPI controls production of beta-D-fructofuranose 6-phosphate(2-) [PMID 819039]; alpha-D-glucose 6-phosphate(2-) [PMID 819039, 7989588, 11371164, 13538944].
- HK1 controls production of D-glucopyranose 6-phosphate [PMID 1637300].
- HK2 controls production of D-glucopyranose 6-phosphate [PMID 2177945, 21177945].
- HK3 controls production of D-glucopyranose 6-phosphate [PMID 21072205].
- HKDC1 controls production of D-glucopyranose 6-phosphate.
- PGM3 controls production of N-acetyl-alpha-D-glucosamine 1-phosphate(2-) [PMID 11004509, 12174217].
- UAP1 controls production of UDP-N-acetyl-alpha-D-glucosamine(2-) [PMID 8025165, 9603950, 11707391].
- ammonium reacts with beta-D-fructofuranose 6-phosphate(2-).
- UTP(4-) reacts with N-acetyl-alpha-D-glucosamine 1-phosphate(2-) [PMID 11707391].
- acetyl-CoA(4-) reacts with 2-ammonio-2-deoxy-D-glucopyranose 6-phosphate(1-).

Genes (12): GALE, GCK, GNPDA1, GNPDA2, GNPNAT1, GPI, HK1, HK2, HK3, HKDC1, PGM3, UAP1
Small molecules (14): 2-ammonio-2-deoxy-D-glucopyranose 6-phosphate(1-); D-glucopyranose; D-glucopyranose 6-phosphate; N-acetyl-D-glucosamine 6-phosphate(2-); N-acetyl-alpha-D-glucosamine 1-phosphate(2-); UDP-N-acetyl-alpha-D-galactosamine(2-); UDP-N-acetyl-alpha-D-glucosamine(2-); UTP(4-); acetyl-CoA(4-); alpha-D-glucose 1,6-bisphosphate(4-); alpha-D-glucose 6-phosphate(2-); ammonium; beta-D-fructofuranose 6-phosphate(2-); coenzyme A(4-)

Pathway: UDP-N-acetyl-D-galactosamine biosynthesis II